safingol
Homo sapiens, Comparative Toxicogenomics Database, MeSH C005682

Effects on cell and tissue processes:
- [Zoledronic Acid results in decreased regulation of fatty acid metabolic process] which results in increased abundance of safingol, in Kidney Tubules, Proximal, Epithelial Cells, Cell Line (PMID 28871336)
